MNXR196363: UDP-alpha-D-galactose:alpha-D-GalNAc-(1->3)-alpha-D-GalNAc-diphospho-ditrans,octacis-undecaprenol beta-1,3-galactosyltransferase

Reaction: UDP (MNXM1102128) + beta-D-Gal-(1->3)-alpha-D-GalNAc-(1->3)-alpha-D-GalNAc-di-trans,octa-cis-undecaprenyl diphosphate (MNXM1368169) + H(+) (MNXM1) = UDP-alpha-D-galactose (MNXM1104754) + alpha-D-GalNAc-(1->3)-alpha-D-GalNAc-di-trans,octa-cis-undecaprenyl diphosphate (MNXM1368165)
Mass and charge balanced.
EC numbers: 2.4.1.122 (N-acetylgalactosaminide beta-1,3-galactosyltransferase); 2.4.1.307 (Transferred entry: 2.4.1.122)

The same reaction in each source database:
- MetaCyc RXN-14561: UDP-alpha-D-galactose + alpha-D-GalNAc-(1->3)-alpha-D-GalNAc-PP-Und => beta-D-Gal-(1->3)-alpha-D-GalNAc-(1->3)-alpha-D-GalNAc-PP-Und + UDP + H+
- Rhea 36763: alpha-D-GalNAc-(1->3)-alpha-D-GalNAc-di-trans,octa-cis-undecaprenyl diphosphate + UDP-alpha-D-galactose = beta-D-Gal-(1->3)-alpha-D-GalNAc-(1->3)-alpha-D-GalNAc-di-trans,octa-cis-undecaprenyl diphosphate + UDP + H(+)
- ModelSEED rxn40234 (UDP-alpha-D-galactose:alpha-D-GalNAc-(1->3)-alpha-D-GalNAc-diphospho-ditrans,octacis-undecaprenol beta-1,3-galactosyltransferase): UDP-galactose + alpha-D-GalNAc-(1->3)-alpha-D-GalNAc-diphospho-ditrans,octacis-undecaprenol = UDP + beta-D-Gal-(1->3)-alpha-D-GalNAc-(1->3)-alpha-D-GalNAc-diphospho-ditrans,octacis-undecaprenol
- ModelSEED rxn40770: UDP-D-galactopyranose + alpha-D-GalNAc-(1->3)-alpha-D-GalNAc-diphospho-ditrans,octacis-undecaprenol = UDP + beta-D-Gal-(1->3)-alpha-D-GalNAc-(1->3)-alpha-D-GalNAc-diphospho-ditrans,octacis-undecaprenol
